Organism: Oryza sativa subsp. japonica (Rice)

Sub-pathway: dUMP from dCTP (dUTP route)
Step 2 of 2: Deoxyuridine 5'-triphosphate nucleotidohydrolase, gene DUT (Os03g0669100), UniProt Q10FF9, EC 3.6.1.23
  dUTP + H2O = dUMP + diphosphate + H(+) [RHEA:10248]
  Cofactors: Mg(2+)

Pathway: dUMP biosynthesis (pyrimidine metabolism) in Oryza sativa subsp. japonica (Rice).
